Text mining of the figure suggests these Homo sapiens genes: IGF1, MAPK14, MAPK3, MAPK8, MAPK11, MAPK13, MAPK12, MAPK1, MAPK9, MAPK10, MAK, IGF1R, AKT2, AKT3, AKT1

Caption: (A) Balanced agonism. Binding of IGF-I to the IGF-IR induces stimulates both the β-arrestin-1 pathway that leads to MAPK activation and proteasome degradation of the IGF-IR through an ubiquitin-mediated mechanism resulting in a loss of the number of IGF-IRs at cellular membrane. IGF-I binding to the IGF-IR also induces phosphorylation of tyrosine residues and this stimulates the kinase pathway which finally activates AKT. (B) β-arrestin-1-biased agonism. Binding of a biased agonist preferentially increases β-arrestin-1 signaling and this simultaneously inhibits the IGF-IR kinase pathway. Thus, β-arrestin-1-biased agonism results in down-regulation of the IGF-IR and inhibition of AKT signaling, but increases MAPK-mediated cell proliferation and growth (Modified from Salisbury & Tomblin. Insulin/Insulin-like growth factors in cancer: new roles for the aryl hydrocarbon receptor, tumor resistance mechanisms, and new blocking strategies [].
Paper: Lessons Learned from Targeting IGF-I Receptor in Thyroid-Associated Ophthalmopathy. Joseph A.M.J.L. Janssen, et al. Cells. 2021 Feb;10(2):383. PMC7917650, F2
Pathway figure: Balanced agonism
